EC 2.8.2, Sulfotransferases (SABIO-RK enzyme)
Class: Transferases > Transferring sulfur-containing groups > Sulfotransferases

Reactions measured:
- 3'-Phosphoadenylyl sulfate + 2-Aminoacrylate <-> Adenosine 3',5'-bisphosphate + L-Cysteate
- 3'-Phosphoadenylyl sulfate + 11-Hydroxyjasmonate <-> Adenosine 3',5'-bisphosphate + 11-Hydroxyjasmonate sulfate
- 3'-Phosphoadenylyl sulfate + 12-Hydroxyjasmonate <-> Adenosine 3',5'-bisphosphate + 12-Hydroxyjasmonate sulfate
- 3'-Phosphoadenylyl sulfate + Chitobiose <-> Adenosine 3',5'-bisphosphate + Chitobiose 6-sulfate
- 3'-Phosphoadenylyl sulfate + GlcNAcbeta1-6ManOMe <-> Unknown + Adenosine 3',5'-bisphosphate
- 3'-Phosphoadenylyl sulfate + N-Acetylglucosamine polyacrylamide polymer <-> Adenosine 3',5'-bisphosphate + N-Acetylglucosamine-6-sulfate polyacrylamide polymer
- 3'-Phosphoadenylyl sulfate + beta-O-Benzyl-N-acetylglucosamine <-> Unknown + Adenosine 3',5'-bisphosphate
- 3'-Phosphoadenylyl sulfate + Carbonic anhydrase VI <-> Adenosine 3',5'-bisphosphate + Carbonic anhydrase VI 4-sulfate
- Adenylylsulfate + 2 1,4-Dithiothreitol <-> AMP + Oxidized dithiothreitol + Sulfite
- 3'-Phosphoadenylyl sulfate + N-Sulfated polysaccharide <-> Adenosine 3',5'-bisphosphate + Sulfated polysaccharide
- 3'-Phosphoadenylyl sulfate + O-Desulfated heparin <-> Adenosine 3',5'-bisphosphate + Heparin
- 3'-Phosphoadenylyl sulfate + GlcNAcbeta1-6[Galbeta1-3]GalNAc-pNP <-> Unknown + Adenosine 3',5'-bisphosphate
- 3'-Phosphoadenylyl sulfate + O-Desulfated heparin <-> Adenosine 3',5'-bisphosphate + 6-O-sulfated Heparin
- 3'-Phosphoadenylyl sulfate + deacetylated N-sulfated Heparosan <-> Adenosine 3',5'-bisphosphate + deacetylated N-,6-O-sulfated Heparosan
- 3'-Phosphoadenylyl sulfate + Brassinolide <-> Adenosine 3',5'-bisphosphate + Brassinolide 22-O-sulfate
- 3'-Phosphoadenylyl sulfate + Castasterone <-> Adenosine 3',5'-bisphosphate + Castasterone 22-O-sulfate
- 3'-Phosphoadenylyl sulfate + 24-epi-Brassinolide <-> Adenosine 3',5'-bisphosphate + 24-epi-Brassinolide 22-O-sulfate
- 3'-Phosphoadenylyl sulfate + (22R,23R)-28-Homobrassinolide <-> Adenosine 3',5'-bisphosphate + (22R,23R)-28-Homobrassinolide 22-sulfate
- 3'-Phosphoadenylyl sulfate + (22R,23R)-28-Homocastasterone <-> Adenosine 3',5'-bisphosphate + (22R,23R)-28-Homocastasterone 22-O-sulfate
- 3'-Phosphoadenylyl sulfate + 24-epi-Cathasterone <-> Adenosine 3',5'-bisphosphate + 24-epi-Cathasterone-22-O-sulfate
- 3'-Phosphoadenylyl sulfate + 6-Deoxo-24-epicathasterone <-> Adenosine 3',5'-bisphosphate + 6-Deoxo-24-epicathasterone 22-O-sulfate
- 3'-Phosphoadenylyl sulfate + Estradiol-17beta <-> Adenosine 3',5'-bisphosphate + Estradiol 17-sulfate
- 3'-Phosphoadenylyl sulfate + 3beta-Hydroxyandrost-5-en-17-one <-> Adenosine 3',5'-bisphosphate + 3beta-Hydroxyandrost-5-en-17-one 3-sulfate
- 3'-Phosphoadenylyl sulfate + Pregnenolone <-> Adenosine 3',5'-bisphosphate + Pregnenolone sulfate
- 3'-Phosphoadenylyl sulfate + 24-Epiteasterone <-> Adenosine 3',5'-bisphosphate + 24-Epiteasterone-22-O-sulfate
- 3'-Phosphoadenylyl sulfate + p-Nitrophenol <-> Adenosine 3',5'-bisphosphate + 4-Nitrophenyl sulfate
- 3'-Phosphoadenylyl sulfate + Salicylate <-> Adenosine 3',5'-bisphosphate + Salicylsulfuric acid